Reaction: 2 PMF [side 1] + D-glucose [side 2] + an electron-transfer quinone [side 1] = 2 PMF [side 2] + D-glucono-1,5-lactone [side 2] + an electron-transfer quinol [side 1]
Mass and charge balanced. Transport between compartments.
Compounds:
- PMF (MNXM01; mnx:PMF), H, charge 1, SMILES [H+]
- D-glucose (MNXM1364061; chebi:4167), C6H12O6, charge 0, SMILES OC[C@H]1OC(O)[C@H](O)[C@@H](O)[C@@H]1O
- an electron-transfer quinone (MNXM2824; metacycM:ETR-Quinones), C6O2*4, charge 0, SMILES [*]C1=C([*])C(=O)C([*])=C([*])C1=O
- D-glucono-1,5-lactone (MNXM1369177; chebi:16217), C6H10O6, charge 0, SMILES O=C1O[C@H](CO)[C@@H](O)[C@H](O)[C@H]1O
- an electron-transfer quinol (MNXM162252; metacycM:ETR-Quinols), C6H2O2*4, charge 0, SMILES [*]C1=C([*])C(O)=C([*])C([*])=C1O

The same reaction in each source database:
- MetaCyc: an electron-transfer quinone [inside] + 2 H+ [inside] + D-glucopyranose [outside] => an electron-transfer quinol [inside] + D-glucono-1,5-lactone [outside] + 2 H+ [outside]
- ModelSEED: D-Glucose [outside] + 2 H+ [inside] + ETR-Quinones [inside] = 2 H+ [outside] + Gluconolactone [outside] + ETR-Quinols [inside]

Names: glucose 1-dehydrogenase (FAD, quinone)
EC numbers: 1.1.5.9 (glucose 1-dehydrogenase (FAD, quinone))
Source identifiers: MetaCyc GLUCOSE-DEHYDROGENASE-ACCEPTOR-RXN, ModelSEED rxn42829
MetaNetX MNXR115919
